Category: Nuclear bodies;Nucleoplasm
Organism: Homo sapiens
Source: HPA subcellular, additional location

Members (22):
1. ATP8B1, CCNI, DEPTOR, DNMBP, EIF4H, GSDMA, HIKESHI, LHX5, LRRC9, NBR1, NOVA2, NT5C3A, PLEKHH2, RO60, SASH3, SCHIP1, STK10, TIGD1, TMA7, UBASH3B, USP15, ZNF20